MNXR118110: esculetin-O-methyltransferase

Reaction: S-adenosyl-L-homocysteine + H(+) + scoparone = S-adenosyl-L-methionine + isoscopoletin
Mass and charge balanced.
EC numbers: 2.1.1; 2.1.1.-

The same reaction in each source database:
- KEGG R12843: S-Adenosyl-L-methionine + Isoscopoletin <=> S-Adenosyl-L-homocysteine + Scoparone
- MetaCyc RXN-13475 (esculetin-O-methyltransferase): S-adenosyl-L-methionine + isoscopoletin => scoparone + S-adenosyl-L-homocysteine + H+
- Rhea 68952: isoscopoletin + S-adenosyl-L-methionine = scoparone + S-adenosyl-L-homocysteine + H(+)
- ModelSEED rxn44476 (esculetin-O-methyltransferase): S-Adenosyl-L-methionine + Isoscopoletin = S-Adenosyl-homocysteine + H+ + Scoparone
